NgnP2, Cytochrome P450 (MITE MITE0000115; uniprot UPI00100569C8, genpept AXG22415.1)

Organism: Nocardia argentinensis
Cluster: nargenicin A1, nargenicin A1 (MIBiG BGC0002024)
Cofactors: Heme, Fe

Reaction 1: hydroxylation, monooxygenation, oxidation. Hydroxylation at C-18
  CC[C@H]1OC(=O)[C@@H](O)CC2C=CC3C[C@H](O)[C@H](C)[C@H](O)C3C2/C(C)=C/[C@H]1C => C/C1=C\[C@@H](C)[C@@H]([C@H](C)O)OC(=O)[C@@H](O)CC2C=CC3C[C@H](O)[C@H](C)[C@H](O)C3C12 [intermediate]
  reaction SMARTS: [#6:1]-[#6:2]-[#6@H:3]1-[#8:4]-[#6:5](=[O:6])-[#6@@H:7](-[#8:8])-[#6:9]-[#6:10]-2-[#6:11]=[#6:12]-[#6:13]-3-[#6:14]-[#6@H:15](-[#8:16])-[#6@H:17](-[#6:18])-[#6@H:19](-[#8:20])-[#6:21]-3-[#6:22]-2\[#6:23](-[#6:24])=[#6:25]\[#6@H:26]-1-[#6:27]>>[#6:1]-[#6@H:2](-[#8:3])-[#6@H:4]1-[#8:5]-[#6:6](=[O:7])-[#6@@H:8](-[#8:9])-[#6:10]-[#6:11]-2-[#6:12]=[#6:13]-[#6:14]-3-[#6:15]-[#6@H:16](-[#8:17])-[#6@H:18](-[#6:19])-[#6@H:20](-[#8:21])-[#6:22]-3-[#6:23]-2\[#6:24](-[#6:25])=[#6:26]\[#6@H:27]-1-[#6]
  evidence: Knock-out studies; doi:10.1021/acschembio.9b01034

References: doi:10.1021/acschembio.9b01034